hsa-miR-5089-5p
Mus musculus, miRTarBase

Content: experimentally tested microRNA to target interactions; genes are those of the organism named

Weak evidence from HITS-CLIP聽, PMID 24038734 (2):
Fam120c, Pxdn
